Organism: Herpetosiphon aurantiacus (strain ATCC 23779 / DSM 785 / 114-95)

Member: Pyridoxal 5'-phosphate synthase subunit PdxS, gene pdxS (Haur_3808), UniProt A9B891, EC 4.3.3.6
  aldehydo-D-ribose 5-phosphate + D-glyceraldehyde 3-phosphate + L-glutamine = pyridoxal 5'-phosphate + L-glutamate + phosphate + 3 H2O + H(+) [RHEA:31507]
  Evidence for the pathway: by sequence model
Member: Pyridoxal 5'-phosphate synthase subunit PdxT, gene pdxT (Haur_3807), UniProt A9B890, EC 4.3.3.6, 3.5.1.2
  aldehydo-D-ribose 5-phosphate + D-glyceraldehyde 3-phosphate + L-glutamine = pyridoxal 5'-phosphate + L-glutamate + phosphate + 3 H2O + H(+) [RHEA:31507]
  L-glutamine + H2O = L-glutamate + NH4(+) [RHEA:15889]
  Function: Catalyzes the hydrolysis of glutamine to glutamate and ammonia as part of the biosynthesis of pyridoxal 5'-phosphate. The resulting ammonia molecule is channeled to the active site of PdxS.
  Evidence for the pathway: by sequence model

Pathway: pyridoxal 5'-phosphate biosynthesis (cofactor biosynthesis) in Herpetosiphon aurantiacus (strain ATCC 23779 / DSM 785 / 114-95).
